# IGSF1
Organism: Homo sapiens
Protein name: Immunoglobulin superfamily member 1

Ligands in cell-cell communication lists:
IGF1 (Insulin-like growth factor 1): listed by NicheNet v1, Qiao 2014; predicted
INHBB (Inhibin beta B chain): listed by NicheNet v1, Qiao 2014; predicted